Organism: Gloeobacter violaceus (strain ATCC 29082 / PCC 7421)

Member: Bifunctional protein GlmU, gene glmU (glr0443), UniProt Q7NNG8, EC 2.7.7.23, 2.3.1.157
  alpha-D-glucosamine 1-phosphate + acetyl-CoA = N-acetyl-alpha-D-glucosamine 1-phosphate + CoA + H(+) [RHEA:13725]
  N-acetyl-alpha-D-glucosamine 1-phosphate + UTP + H(+) = UDP-N-acetyl-alpha-D-glucosamine + diphosphate [RHEA:13509]
  Cofactors: Mg(2+)
  Location: Cytoplasm
  Function: Catalyzes the last two sequential reactions in the de novo biosynthetic pathway for UDP-N-acetylglucosamine (UDP-GlcNAc). The C-terminal domain catalyzes the transfer of acetyl group from acetyl coenzyme A to glucosamine-1-phosphate (GlcN-1-P) to produce N-acetylglucosamine-1-phosphate (GlcNAc-1-P), which is converted into UDP-GlcNAc by the transfer of uridine 5-monophosphate (from uridine 5-triphosphate), a reaction catalyzed by the N-terminal domain.
  Evidence for the pathway: by sequence model
Member: UDP-3-O-acylglucosamine N-acyltransferase 1, gene lpxD1 (glr1864), UniProt Q7NJG8, EC 2.3.1.191
  a UDP-3-O-[(3R)-3-hydroxyacyl]-alpha-D-glucosamine + a (3R)-hydroxyacyl-[ACP] = a UDP-2-N,3-O-bis[(3R)-3-hydroxyacyl]-alpha-D-glucosamine + holo-[ACP] + H(+) [RHEA:53836]
  Evidence for the pathway: by sequence model
Member: UDP-3-O-acylglucosamine N-acyltransferase 2, gene lpxD2 (glr2011), UniProt Q7NJ21, EC 2.3.1.191
  a UDP-3-O-[(3R)-3-hydroxyacyl]-alpha-D-glucosamine + a (3R)-hydroxyacyl-[ACP] = a UDP-2-N,3-O-bis[(3R)-3-hydroxyacyl]-alpha-D-glucosamine + holo-[ACP] + H(+) [RHEA:53836]
  Evidence for the pathway: by sequence model
Member: UDP-3-O-acylglucosamine N-acyltransferase 3, gene lpxD3 (glr2713), UniProt Q7NH24, EC 2.3.1.191
  a UDP-3-O-[(3R)-3-hydroxyacyl]-alpha-D-glucosamine + a (3R)-hydroxyacyl-[ACP] = a UDP-2-N,3-O-bis[(3R)-3-hydroxyacyl]-alpha-D-glucosamine + holo-[ACP] + H(+) [RHEA:53836]
  Evidence for the pathway: by sequence model

Pathway: LPS lipid A biosynthesis (bacterial outer membrane biogenesis) in Gloeobacter violaceus (strain ATCC 29082 / PCC 7421).
